Signaling with Wnt (Canonical) ( Canonical Wnt signaling pathway Diagram )
Source: INOH, through Pathway Commons. Organism: Homo sapiens.
Pathway Commons derived these pairs by rule from the database's reactions. Any PMIDs belong to those reactions, and may not test the pair. Where INOH names a whole class, such as kinases, every member is listed, tested or not.

Relations between its molecules:
- Found in complexes with one another: FZD1, LRP5, WNT1 [PMID 14734786].
- Found in complexes with one another: FZD10, LRP5, WNT10A [PMID 14734786].
- Found in complexes with one another: FZD2, LRP5, WNT10B [PMID 14734786].
- Found in complexes with one another: FZD3, LRP5, WNT11 [PMID 14734786].
- Found in complexes with one another: FZD4, LRP5, WNT16 [PMID 14734786, 19837033].
- Found in complexes with one another: FZD5, LRP5, WNT2 [PMID 14734786].
- Found in complexes with one another: FZD6, LRP5, WNT2B [PMID 14734786].
- Found in complexes with one another: FZD7, LRP5, WNT3 [PMID 14734786].
- Found in complexes with one another: FZD8, LRP5, WNT3A [PMID 14734786].
- Found in complexes with one another: FZD9, LRP5, WNT4 [PMID 14734786].
- Found in complexes with one another: FZD1, LRP5, WNT5A [PMID 14734786].
- Found in complexes with one another: FZD1, LRP5, WNT5B [PMID 14734786].
- Found in complexes with one another: FZD1, LRP5, WNT6 [PMID 14734786].
- Found in complexes with one another: FZD1, LRP5, WNT7A [PMID 14734786].
- Found in complexes with one another: FZD1, LRP5, WNT7B [PMID 14734786].
- Found in complexes with one another: FZD1, LRP5, WNT8A [PMID 14734786].
- Found in complexes with one another: FZD1, LRP5, WNT8B [PMID 14734786].
- Found in complexes with one another: FZD1, LRP5, WNT9A [PMID 14734786].
- Found in complexes with one another: FZD1, LRP5, WNT9B [PMID 14734786].
- Found in complexes with one another: FZD1, LRP6, WNT1.
- Found in complexes with one another: FZD10, LRP6, WNT10A.
- Found in complexes with one another: FZD2, LRP6, WNT10B.
- Found in complexes with one another: FZD3, LRP6, WNT11.
- Found in complexes with one another: FZD4, LRP6, WNT16.
- Found in complexes with one another: FZD5, LRP6, WNT2 [PMID 22473993].
- Found in complexes with one another: FZD6, LRP6, WNT2B.
- Found in complexes with one another: FZD7, LRP6, WNT3.
- Found in complexes with one another: FZD8, LRP6, WNT3A.
- Found in complexes with one another: FZD9, LRP6, WNT4.
- Found in complexes with one another: FZD10, LRP6, WNT5A [PMID 14734786].
- Found in complexes with one another: FZD10, LRP6, WNT5B [PMID 14734786].
- Found in complexes with one another: FZD10, LRP6, WNT6 [PMID 14734786].
- Found in complexes with one another: FZD10, LRP6, WNT7A [PMID 14734786].
- Found in complexes with one another: FZD10, LRP6, WNT7B [PMID 14734786].
- Found in complexes with one another: FZD10, LRP6, WNT8A [PMID 14734786].
- Found in complexes with one another: FZD10, LRP6, WNT8B [PMID 14734786].
- Found in complexes with one another: FZD10, LRP6, WNT9A [PMID 14734786].
- Found in complexes with one another: FZD10, LRP6, WNT9B [PMID 14734786].
- Found in complexes with one another: FZD1, WNT10A [PMID 14734786].
- Found in complexes with one another: FZD1, WNT10B [PMID 14734786].
- Found in complexes with one another: FZD1, WNT11 [PMID 14734786].
- Found in complexes with one another: FZD1, WNT16 [PMID 14734786].
- Found in complexes with one another: FZD1, WNT2 [PMID 14734786].
- Found in complexes with one another: FZD1, WNT2B [PMID 14734786].
- Found in complexes with one another: FZD1, WNT3 [PMID 14734786].
- Found in complexes with one another: FZD1, WNT3A [PMID 14734786].
- Found in complexes with one another: FZD1, WNT4 [PMID 14734786].
- Found in complexes with one another: FZD10, WNT1 [PMID 14734786].
- Found in complexes with one another: FZD10, WNT10B [PMID 14734786].
- Found in complexes with one another: FZD10, WNT11 [PMID 14734786].
- Found in complexes with one another: FZD10, WNT16 [PMID 14734786].
- Found in complexes with one another: FZD10, WNT2 [PMID 14734786].
- Found in complexes with one another: FZD10, WNT2B [PMID 14734786].
- Found in complexes with one another: FZD10, WNT3 [PMID 14734786].
- Found in complexes with one another: FZD10, WNT3A [PMID 14734786].
- Found in complexes with one another: FZD10, WNT4 [PMID 14734786].
- Found in complexes with one another: FZD2, WNT1 [PMID 14734786].
- Found in complexes with one another: FZD2, WNT10A [PMID 14734786].
- Found in complexes with one another: FZD2, WNT11 [PMID 14734786].
- Found in complexes with one another: FZD2, WNT16 [PMID 14734786].
- Found in complexes with one another: FZD2, WNT2 [PMID 14734786].
- Found in complexes with one another: FZD2, WNT2B [PMID 14734786].
- Found in complexes with one another: FZD2, WNT3 [PMID 14734786].
- Found in complexes with one another: FZD2, WNT3A [PMID 14734786].
- Found in complexes with one another: FZD2, WNT4 [PMID 14734786].
- Found in complexes with one another: FZD2, WNT5A [PMID 14734786].
- Found in complexes with one another: FZD2, WNT5B [PMID 14734786].
- Found in complexes with one another: FZD2, WNT6 [PMID 14734786].
- Found in complexes with one another: FZD2, WNT7A [PMID 14734786].
- Found in complexes with one another: FZD2, WNT7B [PMID 14734786].
- Found in complexes with one another: FZD2, WNT8A [PMID 14734786].
- Found in complexes with one another: FZD2, WNT8B [PMID 14734786].
- Found in complexes with one another: FZD2, WNT9A [PMID 14734786].
- Found in complexes with one another: FZD2, WNT9B [PMID 14734786].
- Found in complexes with one another: FZD3, WNT1 [PMID 14734786].
- Found in complexes with one another: FZD3, WNT10A [PMID 14734786].
- Found in complexes with one another: FZD3, WNT10B [PMID 14734786].
- Found in complexes with one another: FZD3, WNT16 [PMID 14734786].
- Found in complexes with one another: FZD3, WNT2 [PMID 14734786].
- Found in complexes with one another: FZD3, WNT2B [PMID 14734786].
- Found in complexes with one another: FZD3, WNT3 [PMID 14734786].
- Found in complexes with one another: FZD3, WNT3A [PMID 14734786].
- Found in complexes with one another: FZD3, WNT4 [PMID 14734786].
- Found in complexes with one another: FZD3, WNT5A [PMID 14734786].
- Found in complexes with one another: FZD3, WNT5B [PMID 14734786].
- Found in complexes with one another: FZD3, WNT6 [PMID 14734786].
- Found in complexes with one another: FZD3, WNT7A [PMID 14734786].
- Found in complexes with one another: FZD3, WNT7B [PMID 14734786].
- Found in complexes with one another: FZD3, WNT8A [PMID 14734786].
- Found in complexes with one another: FZD3, WNT8B [PMID 14734786].
- Found in complexes with one another: FZD3, WNT9A [PMID 14734786].
- Found in complexes with one another: FZD3, WNT9B [PMID 14734786].
- Found in complexes with one another: FZD4, WNT1 [PMID 14734786].
- Found in complexes with one another: FZD4, WNT10A [PMID 14734786].
- Found in complexes with one another: FZD4, WNT10B [PMID 14734786].
- Found in complexes with one another: FZD4, WNT11 [PMID 14734786].
- Found in complexes with one another: FZD4, WNT2 [PMID 14734786].
- Found in complexes with one another: FZD4, WNT2B [PMID 14734786].
- Found in complexes with one another: FZD4, WNT3 [PMID 14734786].
- Found in complexes with one another: FZD4, WNT3A [PMID 14734786].
- Found in complexes with one another: FZD4, WNT4 [PMID 14734786].
- Found in complexes with one another: FZD4, WNT5A [PMID 14734786].
- Found in complexes with one another: FZD4, WNT5B [PMID 14734786].
- Found in complexes with one another: FZD4, WNT6 [PMID 14734786].
- Found in complexes with one another: FZD4, WNT7A [PMID 14734786].
- Found in complexes with one another: FZD4, WNT7B [PMID 14734786].
- Found in complexes with one another: FZD4, WNT8A [PMID 14734786].
- Found in complexes with one another: FZD4, WNT8B [PMID 14734786].
- Found in complexes with one another: FZD4, WNT9A [PMID 14734786].
- Found in complexes with one another: FZD4, WNT9B [PMID 14734786].
- Found in complexes with one another: FZD5, WNT1 [PMID 14734786].
- Found in complexes with one another: FZD5, WNT10A [PMID 14734786].
- Found in complexes with one another: FZD5, WNT10B [PMID 14734786].
- Found in complexes with one another: FZD5, WNT11 [PMID 14734786].
- Found in complexes with one another: FZD5, WNT16 [PMID 14734786].
- Found in complexes with one another: FZD5, WNT2B [PMID 14734786].
- Found in complexes with one another: FZD5, WNT3 [PMID 14734786].
- Found in complexes with one another: FZD5, WNT3A [PMID 14734786].
- Found in complexes with one another: FZD5, WNT4 [PMID 14734786].
- Found in complexes with one another: FZD5, WNT5A [PMID 14734786].
- Found in complexes with one another: FZD5, WNT5B [PMID 14734786].
- Found in complexes with one another: FZD5, WNT6 [PMID 14734786].
- Found in complexes with one another: FZD5, WNT7A [PMID 14734786].
- Found in complexes with one another: FZD5, WNT7B [PMID 14734786].
- Found in complexes with one another: FZD5, WNT8A [PMID 14734786].
- Found in complexes with one another: FZD5, WNT8B [PMID 14734786].
- Found in complexes with one another: FZD5, WNT9A [PMID 14734786].
- Found in complexes with one another: FZD5, WNT9B [PMID 14734786].
- Found in complexes with one another: FZD6, WNT1 [PMID 14734786].
- Found in complexes with one another: FZD6, WNT10A [PMID 14734786].
- Found in complexes with one another: FZD6, WNT10B [PMID 14734786].
- Found in complexes with one another: FZD6, WNT11 [PMID 14734786].
- Found in complexes with one another: FZD6, WNT16 [PMID 14734786].
- Found in complexes with one another: FZD6, WNT2 [PMID 14734786].
- Found in complexes with one another: FZD6, WNT3 [PMID 14734786].
- Found in complexes with one another: FZD6, WNT3A [PMID 14734786].
- Found in complexes with one another: FZD6, WNT4 [PMID 14734786].
- Found in complexes with one another: FZD6, WNT5A [PMID 14734786].
- Found in complexes with one another: FZD6, WNT5B [PMID 14734786].
- Found in complexes with one another: FZD6, WNT6 [PMID 14734786].
- Found in complexes with one another: FZD6, WNT7A [PMID 14734786].
- Found in complexes with one another: FZD6, WNT7B [PMID 14734786].
- Found in complexes with one another: FZD6, WNT8A [PMID 14734786].
- Found in complexes with one another: FZD6, WNT8B [PMID 14734786].
- Found in complexes with one another: FZD6, WNT9A [PMID 14734786].
- Found in complexes with one another: FZD6, WNT9B [PMID 14734786].
- Found in complexes with one another: FZD7, WNT1 [PMID 14734786].
- Found in complexes with one another: FZD7, WNT10A [PMID 14734786].
- Found in complexes with one another: FZD7, WNT10B [PMID 14734786].
- Found in complexes with one another: FZD7, WNT11 [PMID 14734786].
- Found in complexes with one another: FZD7, WNT16 [PMID 14734786].
- Found in complexes with one another: FZD7, WNT2 [PMID 14734786].
- Found in complexes with one another: FZD7, WNT2B [PMID 14734786].
- Found in complexes with one another: FZD7, WNT3A [PMID 14734786].
- Found in complexes with one another: FZD7, WNT4 [PMID 14734786].
- Found in complexes with one another: FZD7, WNT5A [PMID 14734786].
- Found in complexes with one another: FZD7, WNT5B [PMID 14734786].
- Found in complexes with one another: FZD7, WNT6 [PMID 14734786].
- Found in complexes with one another: FZD7, WNT7A [PMID 14734786].
- Found in complexes with one another: FZD7, WNT7B [PMID 14734786].
- Found in complexes with one another: FZD7, WNT8A [PMID 14734786].
- Found in complexes with one another: FZD7, WNT8B [PMID 14734786].
- Found in complexes with one another: FZD7, WNT9A [PMID 14734786].
- Found in complexes with one another: FZD7, WNT9B [PMID 14734786].
- Found in complexes with one another: FZD8, WNT1 [PMID 14734786].
- Found in complexes with one another: FZD8, WNT10A [PMID 14734786].
- Found in complexes with one another: FZD8, WNT10B [PMID 14734786].
- Found in complexes with one another: FZD8, WNT11 [PMID 14734786].
- Found in complexes with one another: FZD8, WNT16 [PMID 14734786].
- Found in complexes with one another: FZD8, WNT2 [PMID 14734786].
- Found in complexes with one another: FZD8, WNT2B [PMID 14734786].
- Found in complexes with one another: FZD8, WNT3 [PMID 14734786].
- Found in complexes with one another: FZD8, WNT4 [PMID 14734786].
- Found in complexes with one another: FZD8, WNT5A [PMID 14734786].
- Found in complexes with one another: FZD8, WNT5B [PMID 14734786].
- Found in complexes with one another: FZD8, WNT6 [PMID 14734786].
- Found in complexes with one another: FZD8, WNT7A [PMID 14734786].
- Found in complexes with one another: FZD8, WNT7B [PMID 14734786].
- Found in complexes with one another: FZD8, WNT8A [PMID 14734786].
- Found in complexes with one another: FZD8, WNT8B [PMID 14734786].
- Found in complexes with one another: FZD8, WNT9A [PMID 14734786].
- Found in complexes with one another: FZD8, WNT9B [PMID 14734786].
- Found in complexes with one another: FZD9, WNT1 [PMID 14734786].
- Found in complexes with one another: FZD9, WNT10A [PMID 14734786].
- Found in complexes with one another: FZD9, WNT10B [PMID 14734786].
- Found in complexes with one another: FZD9, WNT11 [PMID 14734786].
- Found in complexes with one another: FZD9, WNT16 [PMID 14734786].
- Found in complexes with one another: FZD9, WNT2 [PMID 14734786].
- Found in complexes with one another: FZD9, WNT2B [PMID 14734786].
- Found in complexes with one another: FZD9, WNT3 [PMID 14734786].
- Found in complexes with one another: FZD9, WNT3A [PMID 14734786].
- Found in complexes with one another: FZD9, WNT5A [PMID 14734786].
- Found in complexes with one another: FZD9, WNT5B [PMID 14734786].
- Found in complexes with one another: FZD9, WNT6 [PMID 14734786].
- Found in complexes with one another: FZD9, WNT7A [PMID 14734786].
- Found in complexes with one another: FZD9, WNT7B [PMID 14734786].
- Found in complexes with one another: FZD9, WNT8A [PMID 14734786].
- Found in complexes with one another: FZD9, WNT8B [PMID 14734786].
- Found in complexes with one another: FZD9, WNT9A [PMID 14734786].
- Found in complexes with one another: FZD9, WNT9B [PMID 14734786].
- Found in complexes with one another: BCL9, CTNNB1, LEF1, PYGO1 [PMID 11212302, 11751639, 14681455, 17113388, 19136966, 21075118 and 2 more].
- Found in complexes with one another: BCL9, CTNNB1, PYGO2, TCF7.
- Found in complexes with one another: CTNNB1, SMAD4, TCF7L1.
- Found in complexes with one another: CTNNB1, SMARCA4, TCF7L2 [PMID 17072303, 22699938].
- Found in complexes with one another: CREBBP, CTNNB1 [PMID 15782138].
- Found in complexes with one another: CTNNB1, EP300 [PMID 15782138, 26841870].
- Found in complexes with one another: LEF1, PYGO2.
- Found in complexes with one another: LEF1, SMAD4.
- Found in complexes with one another: LEF1, SMARCA4.
- Found in complexes with one another: LEF1, TLE1.
- Found in complexes with one another: LEF1, TLE2.
- Found in complexes with one another: LEF1, TLE3.
- Found in complexes with one another: LEF1, TLE4.
- Found in complexes with one another: PYGO1, TCF7.
- Found in complexes with one another: SMAD4, TCF7.
- Found in complexes with one another: SMARCA4, TCF7.
- Found in complexes with one another: TCF7, TLE1.
- Found in complexes with one another: TCF7, TLE2.
- Found in complexes with one another: TCF7, TLE3.
- Found in complexes with one another: TCF7, TLE4.
- Found in complexes with one another: BCL9, PYGO1, TCF7L1.
- Found in complexes with one another: PYGO2, TCF7L1.
- Found in complexes with one another: SMARCA4, TCF7L1.
- Found in complexes with one another: TCF7L1, TLE1.
- Found in complexes with one another: TCF7L1, TLE2.
- Found in complexes with one another: TCF7L1, TLE3.
- Found in complexes with one another: TCF7L1, TLE4.
- Found in complexes with one another: BCL9, PYGO1, TCF7L2.
- Found in complexes with one another: PYGO2, TCF7L2.
- Found in complexes with one another: SMAD4, TCF7L2.
- Found in complexes with one another: TCF7L2, TLE1.
- Found in complexes with one another: TCF7L2, TLE2.
- Found in complexes with one another: TCF7L2, TLE3.
- Found in complexes with one another: TCF7L2, TLE4.

Genes (47): BCL9, CREBBP, CTNNB1, EP300, FZD1, FZD10, FZD2, FZD3, FZD4, FZD5, FZD6, FZD7, FZD8, FZD9, LEF1, LRP5, LRP6, PYGO1, PYGO2, SMAD4, SMARCA4, TCF7, TCF7L1, TCF7L2, TLE1, TLE2, TLE3, TLE4, WNT1, WNT10A, WNT10B, WNT11, WNT16, WNT2, WNT2B, WNT3, WNT3A, WNT4, WNT5A, WNT5B, WNT6, WNT7A, WNT7B, WNT8A, WNT8B, WNT9A, WNT9B